Pidd1 (MGI:MGI:1889507)
Organism: Mus musculus
Type: Gene Ontology causal activity model

Annotated activities:
- Pidd1 acts causally upstream of or within extrinsic apoptotic signaling pathway [genetic interaction: PMID 16183742]
- Pidd1 acts causally upstream of or within apoptotic signaling pathway [genetic interaction: PMID 16183742]
- Pidd1 acts causally upstream of or within extrinsic apoptotic signaling pathway via death domain receptors [genetic interaction: PMID 16183742]
- Pidd1 acts causally upstream of or within obsolete positive regulation of cysteine-type endopeptidase activity [genetic interaction: PMID 16183742]
- Pidd1 has protein binding; input Fadd [physical interaction: PMID 16183742]
Other statements:
- Pidd1 (located in cytoplasm) [direct assay: PMID 16183742]